Protein lipoylation via endogenous pathway in Psychrobacter arcticus (strain DSM 17307 / VKM B-2377 / 273-4)

Class: Protein modification

Sub-pathway: protein N(6)-(lipoyl)lysine from octanoyl-[acyl-carrier-protein]
Step 1 of 2: Octanoyltransferase, gene lipB (Psyc_1295), UniProt Q4FS63, EC 2.3.1.181
  octanoyl-[ACP] + L-lysyl-[protein] = N(6)-octanoyl-L-lysyl-[protein] + holo-[ACP] + H(+) [RHEA:17665]
  Location: Cytoplasm
  Function: Catalyzes the transfer of endogenously produced octanoic acid from octanoyl-acyl-carrier-protein onto the lipoyl domains of lipoate-dependent enzymes. Lipoyl-ACP can also act as a substrate although octanoyl-ACP is likely to be the physiological substrate.
  Evidence for the pathway: by sequence model
Step 2 of 2: Lipoyl synthase, gene lipA (Psyc_0749), UniProt Q4FTQ5, EC 2.8.1.8
  [[Fe-S] cluster scaffold protein carrying a second [4Fe-4S](2+) cluster] + N(6)-octanoyl-L-lysyl-[protein] + 2 oxidized [2Fe-2S]-[ferredoxin] + 2 S-adenosyl-L-methionine + 4 H(+) = [[Fe-S] cluster scaffold protein] + N(6)-[(R)-dihydrolipoyl]-L-lysyl-[protein] + 4 Fe(3+) + 2 hydrogen sulfide + 2 5'-deoxyadenosine + 2 L-methionine + 2 reduced [2Fe-2S]-[ferredoxin] [RHEA:16585]
  Cofactors: [4Fe-4S] cluster
  Location: Cytoplasm
  Evidence for the pathway: by sequence model
